Drug: Ligelizumab (USAN/INN)
KEGG drug D11761
Also called: Ligelizumab (genetical recombination) (JAN)

Properties
* Formula: C6534H10000N1716O2038S44
* Exact mass: 146519.9324
* Mol weight: 146610.52
* Type: Peptide Monoclonal antibody
* Sequence: (Heavy chain) QVQLVQSGAE VMKPGSSVKV SCKASGYTFS WYWLEWVRQA PGHGLEWMGE IDPGTFTTNY NEKFKARVTF TADTSTSTAY MELSSLRSED TAVYYCARFS HFSGSNYDYF DYWGQGTLVT VSSASTKGPS VFPLAPSSKS TSGGTAALGC LVKDYFPEPV TVSWNSGALT SGVHTFPAVL QSSGLYSLSS VVTVPSSSLG TQTYICNVNH KPSNTKVDKK VEPKSCDKTH TCPPCPAPEL LGGPSVFLFP PKPKDTLMIS RTPEVTCVVV DVSHEDPEVK FNWYVDGVEV HNAKTKPREE QYNSTYRVVS VLTVLHQDWL NGKEYKCKVS NKALPAPIEK TISKAKGQPR EPQVYTLPPS RDELTKNQVS LTCLVKGFYP SDIAVEWESN GQPENNYKTT PPVLDSDGSF FLYSKLTVDK SRWQQGNVFS CSVMHEALHN HYTQKSLSLS PGK (Light chain) EIVMTQSPAT LSVSPGERAT LSCRASQSIG TNIHWYQQKP GQAPRLLIYY ASESISGIPA RFSGSGSGTE FTLTISSLQS EDFAVYYCQQ SWSWPTTFGG GTKVEIKRTV AAPSVFIFPP SDEQLKSGTA SVVCLLNNFY PREAKVQWKV DNALQSGNSQ ESVTEQDSKD STYSLSSTLT LSKADYEKHK VYACEVTHQG LSSPVTKSFN RGEC (Disulfide bridge: H22-H96, H150-H206, H226-L214, H232-H'232, H235-H'235, H267-H327, H373-H431, H'22-H'96, H'150-H'206, H'226-L'214, H'267-H'327, H'373-H'431, L23-L88, L134-L194, L'23-L'88, L'134-L'194)

Efficacy
* Antiasthmatic

Comment
* Treatment of severe asthma and chronic spontaneous urticaria

Cross-references
* CAS: 1322627-61-1
* PubChem: 405226627
